Pubmed:23542788 Cailey
GO-CAM causal activity model. Organism: Mus musculus.

Activities:
1. activity of Nppa [mutant phenotype: Pubmed:23542788]
   is causally upstream of or within sodium ion export across plasma membrane [mutant phenotype: PMID 23542788]

2. activity of Glp1r [mutant phenotype: PMID 23542788]
   is causally upstream of negative regulation of blood pressure [mutant phenotype: PMID 23542788]

3. activity of Glp1r [mutant phenotype: PMID 23542788]
   is causally upstream of or within, positive effect (+) step 4 (hormone secretion) [mutant phenotype: PMID 23542788]

4. hormone secretion
   input: Nppa [PMID 23542788]

5. activity of Glp1r [mutant phenotype: PMID 23542788]
   is causally upstream of or within step 6 (post-translational protein targeting to membrane, translocation) [mutant phenotype: PMID 23542788]

6. post-translational protein targeting to membrane, translocation
   input: Rapgef4 [PMID 23542788]

7. activity of Rapgef4 [mutant phenotype: PMID 23542788]
   is causally upstream of or within, positive effect (+) step 8 (hormone secretion) [mutant phenotype: PMID 23542788]

8. hormone secretion
   input: Nppa [PMID 23542788]

9. activity of Nppa [mutant phenotype: PMID 23542788]
   is causally upstream of or within negative regulation of blood pressure [mutant phenotype: PMID 23542788]
Other statements:
- Rapgef1 (located in cytosol) [direct assay: PMID 23542788]
- Rapgef1 (located in plasma membrane) [direct assay: PMID 23542788]

Gene products: Glp1r, Nppa, Rapgef1, Rapgef4